GLA, galactosidase, alpha (Macaca mulatta)

Lipid-related gene in the LIPID MAPS Proteome Database (LMP014152). Gene ID 703129. UniProt F7BGG3.

Map Location: chromosome:X
Similarity: Belongs to the glycosyl hydrolase 27 family.
Subunit: Homodimer.
KEGG pathways: Galactose metabolism; Glycerolipid metabolism; Glycosphingolipid biosynthesis - globo series; Lysosome; Sphingolipid metabolism
GO function: alpha-galactosidase activity (IEA)
GO process: glycosylceramide catabolic process (IEA); negative regulation of nitric oxide biosynthetic process (IEA); negative regulation of nitric-oxide synthase activity (IEA); oligosaccharide metabolic process (IEA)
GO component: Golgi apparatus (IEA); extracellular vesicular exosome (IEA); lysosome (IEA)
Domains: Aldolase-type TIM barrel; Glycoside hydrolase superfamily; Glycoside hydrolase, clan GH-D; Glycoside hydrolase, family 27; Glycosyl hydrolase, family 13, all-beta